MNXR122838: RXN-9470.c

Reaction: CDP-N-methyl-L-glucosamine + O-(1->4)-alpha-L-dihydrostreptosyl-streptidine 6-phosphate = CDP + H(+) + dihydrostreptomycin 6-phosphate
Mass and charge balanced.

The same reaction in each source database:
- MetaCyc RXN-9470: O-1,4-alpha-L-dihydrostreptosyl-streptidine 6-phosphate + CDP-N-methyl-L-glucosamine => H+ + dihydrostreptomycin 6-phosphate + CDP
- ModelSEED rxn25594 (RXN-9470.c): O-1,4-alpha-L-Dihydrostreptosyl-streptidine 6-phosphate + CDP-N-methyl-L-glucosamine = CDP + Dihydrostreptomycin 6-phosphate
